Reaction: thiosulfate + S-sulfanyl-L-cysteine residue + 2 Ferricytochrome c = 2 H(+) + 2 Ferrocytochrome c + an S-(2-sulfodisulfanyl)-L-cysteine residue
Mass and charge balanced.
Compounds:
- thiosulfate (MNXM1094289; chebi:33542), HO3S2, charge -1, SMILES [H]SS(=O)(=O)[O-]
- S-sulfanyl-L-cysteine residue (MNXM36420; chebi:61963), C3H5NOS2*2, charge 0, SMILES [*]N[C@@H](CSS)C([*])=O
- Ferricytochrome c (MNXM731952; keggC:C00125), C42H44FeN8O8S2*4, charge 1, SMILES [*]NC(=O)[C@H](CSC(C)C1=C(C)/C2=C/C3=C(C(C)SC[C@H](NC([*])=O)C(=O)N[*])C(C)=C4/C=C5\N=C(/C=C6C(/CCC(=O)O)=C(C)/C(=C/C1=N2)N/6[Fe+]N43)C(CCC(=O)O)=C5C)NC([*])=O
- H(+) (MNXM1; mnx:PROTON), H, charge 1, SMILES [H+]
- Ferrocytochrome c (MNXM731957; keggC:C00126), C42H44FeN8O8S2*4, charge 0, SMILES [*]NC(=O)[C@H](CSC(C)C1=C(C)/C2=C/C3=C(C(C)SC[C@H](NC([*])=O)C(=O)N[*])C(C)=C4/C=C5\N=C(/C=C6C(/CCC(=O)O)=C(C)/C(=C/C1=N2)N/6[Fe]N43)C(CCC(=O)O)=C5C)NC([*])=O
- an S-(2-sulfodisulfanyl)-L-cysteine residue (MNXM742383; chebi:140664), C3H4NO4S4*2, charge -1, SMILES [*]N[C@@H](CSSSS(=O)(=O)[O-])C([*])=O

The same reaction in each source database:
- KEGG: [SoxY protein]-S-sulfanyl-L-cysteine + Thiosulfate + 2 Ferricytochrome c <=> [SoxY protein]-S-(2-sulfodisulfanyl)-L-cysteine + 2 Ferrocytochrome c + 2 H+

Names: thiosulfate:[SoxY protein]-S-sulfanyl-L-cysteine thiosufotransferase; L-cysteine S-thiosulfotransferase
EC numbers: 2.8.5.2 (L-cysteine S-thiosulfotransferase)
Source identifiers: KEGG R12164
MetaNetX MNXR163681
